CpG ODN 2006
Homo sapiens, Comparative Toxicogenomics Database, MeSH C513533

CpG ODN 2006 results in increased secretion of protein:
- CXCL8, TNF (PMID 20932985)

Interactions in context:
- CpG ODN 2006 inhibits the reaction [Poly I-C results in increased secretion of CXCL8 protein] (PMID 20932985)
- CpG ODN 2006 inhibits the reaction [Poly I-C results in decreased expression of F11R protein] (PMID 20932985)
- Chloroquine inhibits the reaction [CpG ODN 2006 results in increased activity of TLR9 protein] (PMID 21398612)
- CpG ODN 2006 binds to and results in increased activity of TLR9 protein (PMID 21398612)
- CpG ODN 2006 inhibits the reaction [Poly I-C results in increased secretion of TNF protein] (PMID 20932985)

Effects on cell and tissue processes:
- Arsenic Trioxide inhibits the reaction [CpG ODN 2006 results in increased positive regulation of CD4-positive, alpha-beta T cell proliferation], in CD4-Positive T-Lymphocytes (PMID 32642412)
- CpG ODN 2006 results in increased positive regulation of CD4-positive, alpha-beta T cell proliferation, in CD4-Positive T-Lymphocytes (PMID 32642412)
